Compound: Fawcettidine
KEGG compound C09862

## Properties
- Formula: C16H23NO
- Exact mass: 245.1780
- Mol weight: 245.36

## Cross-references
- CAS: 14912-31-3
- PubChem: 12048
- KNApSAcK: C00001936
- NIKKAJI: J34.221A
